L-Gulono-1,4-lactone
KEGG compound C01040
Also called: L-Gulono-gamma-lactone; gamma-Gulonolactone; L-Gulonic acid gamma-lactone; L-Gulonolactone

Properties
- Formula: C6H10O6
- Exact mass: 178.0477
- Mol weight: 178.14

Reactions
- L-Gulono-1,4-lactone + H2O <=> L-Gulonate (R02933, EC 3.1.1.17, 3.1.1.25)
- L-Gulono-1,4-lactone + NADP+ <=> D-Glucuronolactone + NADPH + H+ (R03183, EC 1.1.1.20)
- L-Gulono-1,4-lactone + Oxygen <=> L-xylo-Hexulonolactone + Hydrogen peroxide (R03184, EC 1.1.3.8)
- L-Gulono-1,4-lactone + Oxygen <=> Ascorbate + Hydrogen peroxide (R10053, EC 1.1.3.8)

Pathways
- Ascorbate and aldarate metabolism (map00053)
- Metabolic pathways (map01100)
- Biosynthesis of cofactors (map01240)

Modules
- Ascorbate biosynthesis, animals, glucose-1P => ascorbate (M00129)

Cross-references
- CAS: 1128-23-0
- PubChem: 4282
- PDB-CCD: X8L[PDBj]
- NIKKAJI: J208.558E
